Type: protein
Organism: Homo sapiens

Targets:
[this protein] up-regulates the activity of CTNNB1 by binding. PMID 21255999
[this protein] up-regulates the quantity of IRF3 by transcriptional regulation. PMID 17938208

Regulator: CDH8
Identifier: P55286
Protein name: Cadherin-8